Caption: In drug-sensitive cancers (left), the mutant oncogene exerts unilateral control over RAS, MEK/ERK, and PI3K/AKT pathway signaling. When inhibited by the appropriate TKI, these pathways are suppressed, resulting in cell cycle arrest and apoptosis. In drug-resistant cancers with a bypass track (right), the secondary RTK reactivates the signaling of at least one of the key downstream pathways, whereas the primary oncogene remains inhibited. Sustained activation of these pathways leads to continued cell proliferation and survival in the presence of TKI.
Paper: Bypass Mechanisms of Resistance to Receptor Tyrosine Kinase Inhibition in Lung Cancer. Matthew J. Niederst, et al. Sci Signal. ;6(294):10.1126/scisignal.2004652. PMC3876281, Fig. 1
Pathway figure: Bypass Mechanisms of Resistance to Receptor Tyrosine Kinase Inhibition in Lung Cancer
